MNXR189814: phosphatidylinositol-4-phosphate 3-kinase

Reaction: a 1,2-diacyl-sn-glycero-3-phospho-(1D-myo-inositol 4-phosphate) + ATP = a 1,2-diacyl-sn-glycero-3-phospho-(1D-myo-inositol-3,4-bisphosphate) + H(+) + ADP
Mass and charge balanced.
EC numbers: 2.7.1.154 (phosphatidylinositol-4-phosphate 3-kinase)

The same reaction in each source database:
- Rhea 18373: a 1,2-diacyl-sn-glycero-3-phospho-(1D-myo-inositol 4-phosphate) + ATP = a 1,2-diacyl-sn-glycero-3-phospho-(1D-myo-inositol-3,4-bisphosphate) + ADP + H(+)
